methylation protein EvaC
KEGG ortholog K16437
Symbol: evaC

Reactions catalysed
  dTDP-3-amino-2,3,6-trideoxy-4-keto-D-glucose + S-Adenosyl-L-methionine <=> dTDP-3-amino-2,3,6-trideoxy-C-methyl-D-erythro-hexopyranos-4-ulose + S-Adenosyl-L-homocysteine (R06627)

Pathways
  Biosynthesis of vancomycin group antibiotics (map01055)
  Metabolic pathways (map01100)
  Biosynthesis of secondary metabolites (map01110)
  Biosynthesis of nucleotide sugars (map01250)

References
  Xu L et al. Complete genome sequence and comparative genomic analyses of the vancomycin-producing Amycolatopsis orientalis. BMC Genomics 15:363 (2014) doi:10.1186/1471-2164-15-363
